Kinetic measurements of one enzymatic reaction
Mus musculus: protein-S-isoprenylcysteine O-methyltransferase (EC 2.1.1.100), Icmt (Q9EQK7). Source: Effects of farnesylcysteine analogs on protein carboxyl methylation and signal transduction (PMID 1939182).
  forward direction; tissue brain; pH 7.9, 37 °C; concentration(S-Adenosyl-L-methionine) 1e-05 M, Vmax 3.333e-11 mol s^-1 g^-1, Km(N-Acetyl-S-trans-geranyl-L-cysteine) 1e-06 M

Reaction: S-Adenosyl-L-methionine + N-Acetyl-S-trans-geranyl-L-cysteine <-> S-Adenosyl-L-homocysteine + N-Acetyl-S-trans-geranyl-L-cysteine methyl ester (SABIO-RK)
MetaNetX Reaction: MNXR131240